EC 2.4.2.8: hypoxanthine phosphoribosyltransferase (BRENDA) (part 6 of 13)

KM (continued):
- 0.0014 mM for hypoxanthine (recombinant chimeric mutant DS1); Homo sapiens, Plasmodium falciparum [Sujay Subbayya 2000]
- 0.0016 mM for hypoxanthine; Streptomyces cyanogenus [Ohe 1980]
- 0.0016 mM for hypoxanthine (pH 7.4, 22°C, recombinant mutant F36K); Homo sapiens [Raman 2004]
- 0.0016 mM for IMP (unactivated enzyme, at pH 7.4 and 23°C); Plasmodium falciparum [Roy 2015a]
- 0.0018 mM for guanine; Gallus gallus [Veres 1985]
- 0.0018 mM for hypoxanthine (pH 7.4, 22°C, recombinant mutant F36G); Homo sapiens [Raman 2004]
- 0.0018 mM for hypoxanthine (pH 7.4, 28°C, recombinant chimeric mutant enzyme); Homo sapiens, Plasmodium falciparum [Gayathri 2008]
- 0.0019 mM for guanine (recombinant enzyme, with other purine); Homo sapiens [Keough 1999]
- 0.002 mM for guanine; Plasmodium chabaudi [Walter 1974]
- 0.002 mM for guanine (pH 7.4, 22°C, recombinant mutant F36L); Homo sapiens [Raman 2004]
- 0.002 mM for guanine (pH 7.4, 22°C, recombinant mutant L44F); Plasmodium falciparum [Raman 2004]
- 0.002 mM for guanine (unactivated enzyme, in 10 mM potassium phosphate, at pH 7.4 and 23°C); Plasmodium falciparum [Roy 2015b]
- 0.0021 mM for guanine (native enzyme); Schistosoma mansoni [Yuan 1990]
- 0.0023 mM for guanine (recombinant wild-type enzyme, pH 7.4, 25°C); Trypanosoma brucei brucei [Teran 2016]
- 0.0024 mM for guanine; Plasmodium lophurae [Schimandle 1987]
- 0.0024 mM for hypoxanthine (pH 7.4, 25°C); Caldanaerobacter subterraneus subsp. tengcongensis [Chen 2003]
- 0.0024 mM for hypoxanthine (recombinant enzyme); Homo sapiens [Xu 1997]
- 0.0024 mM for IMP (wild-type enzyme); Homo sapiens [Canyuk 2008]
- 0.0025 mM for guanine (activated enzyme, in 10 mM potassium phosphate, at pH 7.4 and 23°C); Plasmodium falciparum [Roy 2015b]
- 0.0025 mM for hypoxanthine; Plasmodium chabaudi [Walter 1974]
- 0.0027 mM for guanine; Streptomyces cyanogenus [Ohe 1980]
- 0.0027 mM for guanine (native enzyme); Schistosoma mansoni [Yuan 1990]
- 0.0027 mM for hypoxanthine (pH 7.4, 50°C); Caldanaerobacter subterraneus subsp. tengcongensis [Chen 2003]
- 0.0028 mM for guanine (recombinant enzyme, with 5-phospho-alpha-D-ribose 1-diphosphate); Leishmania tarentolae [Monzani 2002]
- 0.0028 mM for hypoxanthine (mutant E196R); Homo sapiens [Canyuk 2008]
- 0.0029 mM for guanine (pH 7.4, 22°C, recombinant mutant F36K); Homo sapiens [Raman 2004]
- 0.0031 mM for hypoxanthine (recombinant enzyme, with other purine); Homo sapiens [Keough 1999]
- 0.0032 mM for guanine (pH 7.4, 50°C); Caldanaerobacter subterraneus subsp. tengcongensis [Chen 2003]
- 0.00326 mM for guanine (+/-0.00029 mM, 70°C); Pyrococcus horikoshii [de Souza Dantas 2008]
- 0.0033 mM for hypoxanthine (pH 7.4, 37°C); Caldanaerobacter subterraneus subsp. tengcongensis [Chen 2003]
- 0.0035 mM for guanine (recombinant enzyme); Homo sapiens [Xu 1997]
- 0.0036 mM for guanine (pH 7.4, 25°C); Caldanaerobacter subterraneus subsp. tengcongensis [Chen 2003]
- 0.0036 mM for hypoxanthine (at pH 7.4 and 37°C); Homo sapiens [Naesens 2013]
- 0.0036 mM for hypoxanthine (mutant E196Q); Homo sapiens [Canyuk 2008]
- 0.0037 mM for hypoxanthine (native enzyme); Schistosoma mansoni [Yuan 1990]
- 0.0038 mM for hypoxanthine; Plasmodium lophurae [Schimandle 1987]
- 0.0038 mM for hypoxanthine (wild-type enzyme); Homo sapiens [Canyuk 2008]
- 0.00388 mM for hypoxanthine (+/-0.00033 mM, 40°C); Pyrococcus horikoshii [de Souza Dantas 2008]
- 0.0039 mM for diphosphate (unactivated enzyme, at pH 7.4 and 23°C); Plasmodium falciparum [Roy 2015a]
- 0.0039 mM for hypoxanthine (pH 7.9, 25°C); Thermus thermophilus [Kanagawa 2010]
- 0.0042 mM for diphosphate (IMP-activated enzyme, at pH 7.4 and 23°C); Plasmodium falciparum [Roy 2015a]
- 0.0042 mM for guanine (pH 7.4, 37°C); Caldanaerobacter subterraneus subsp. tengcongensis [Chen 2003]
- 0.0042 mM for hypoxanthine (recombinant enzyme); Schistosoma mansoni [Yuan 1990]
- 0.0044 mM for 5-phospho-alpha-D-ribose 1-diphosphate (pH 7.4, 22°C, recombinant mutant F36K, with hypoxanthine); Homo sapiens [Raman 2004]
- 0.0044 mM for hypoxanthine (pH 7.4, 22°C, recombinant mutant F36L); Homo sapiens [Raman 2004]
- 0.0044 mM for hypoxanthine (recombinant enzyme, with 5-phospho-alpha-D-ribose 1-diphosphate); Leishmania tarentolae [Monzani 2002]
- 0.0045 mM for guanine (pH 7.4, 22°C, recombinant wild-type enzyme); Homo sapiens [Raman 2004]
- 0.0048 mM for guanine (unactivated enzyme, in 100 mM Tris-HCl, at pH 7.4 and 23°C); Plasmodium falciparum [Roy 2015b]
- 0.0048 mM for hypoxanthine (mutant enzyme); Leishmania donovani [Shih 1998]
- 0.00483 mM for hypoxanthine (+/-0.00049 mM, 60°C); Pyrococcus horikoshii [de Souza Dantas 2008]
- 0.00485 mM for guanine (+/-0.00056 mM, 50°C); Pyrococcus horikoshii [de Souza Dantas 2008]
- 0.0049 mM for hypoxanthine (mutant E196D); Homo sapiens [Canyuk 2008]
- 0.005 mM for guanine (wild-type enzyme); Leishmania donovani, Homo sapiens [Jardim 1997, Sujay Subbayya 2000]
- 0.005 mM for hypoxanthine (unactivated enzyme, in 10 mM potassium phosphate, at pH 7.4 and 23°C); Plasmodium falciparum [Roy 2015b]
- 0.005 mM for hypoxanthine (unactivated enzyme, in 100 mM Tris-HCl, at pH 7.4 and 23°C); Plasmodium falciparum [Roy 2015b]
- 0.0052 mM for hypoxanthine; Gallus gallus [Veres 1985]
- 0.0053 mM for 5-phospho-alpha-D-ribose 1-diphosphate; Cricetulus griseus [Olsen 1978, Olsen 1974]
- 0.0054 mM for guanine (at pH 7.4 and 37°C); Homo sapiens [Naesens 2013]
- 0.0054 mM for inosine monophosphate (recombinant enzyme); Homo sapiens [Xu 1997]
- 0.0055 mM for hypoxanthine (recombinant wild-type enzyme, pH 7.4, 25°C); Trypanosoma brucei brucei [Teran 2016]
- 0.0061 mM for guanine (pH 7.4, 22°C, recombinant mutant F36G); Homo sapiens [Raman 2004]
- 0.0061 mM for hypoxanthine (+/-0.00143 mM, 70°C); Pyrococcus horikoshii [de Souza Dantas 2008]
- 0.0061 mM for hypoxanthine (wild-type enzyme); Leishmania donovani [Jardim 1997]
- 0.0062 mM for 6-Mercaptopurine; Plasmodium lophurae [Schimandle 1987]
- 0.0063 mM for hypoxanthine (mutant E196A); Homo sapiens [Canyuk 2008]
- 0.0064 mM for hypoxanthine (wild-type enzyme); Leishmania donovani [Shih 1998]
- 0.0065 mM for 5-phospho-alpha-D-ribose 1-diphosphate (with guanine as cosubstrate, at pH 7.5 and 25°C); Mycobacterium tuberculosis [Patta 2015]
- 0.007 mM for IMP (IMP-activated enzyme, at pH 7.4 and 23°C); Plasmodium falciparum [Roy 2015a]
- 0.00702 mM for hypoxanthine (+/-0.00104 mM, 50°C); Pyrococcus horikoshii [de Souza Dantas 2008]
- 0.0074 mM for guanine (pH 7.9, 25°C); Thermus thermophilus [Kanagawa 2010]
- 0.0075 mM for hypoxanthine (activated enzyme, in 10 mM potassium phosphate, at pH 7.4 and 23°C); Plasmodium falciparum [Roy 2015b]
- 0.0076 mM for 6-thioguanine; Plasmodium lophurae [Schimandle 1987]
- 0.0086 mM for hypoxanthine (pH 7.5, 37°C, recombinant wild-type enzyme); Trypanosoma cruzi [Butterworth 2004, Wenck 2004]
- 0.0086 mM for hypoxanthine (wild-type enzyme); Trypanosoma cruzi [Lee 2001]
- 0.01 mM for guanine (at pH 7.5 and 25°C); Mycobacterium tuberculosis [Patta 2015]
- 0.01 mM for guanine (wild-type enzyme); Leishmania donovani [Shih 1998]
- 0.0105 mM for guanine (with guanine as cosubstrate, wild type enzyme, at pH 7.5 and 25°C); Legionella pneumophila [Zhang 2016]
- 0.011 mM for 5-phospho-alpha-D-ribose 1-diphosphate (pH 7.4, 22°C, recombinant mutant F36G, with hypoxanthine); Homo sapiens [Raman 2004]
- 0.011 mM for hypoxanthine; Saccharomyces cerevisiae [Nussbaum 1981]
- 0.0117 mM for allopurinol (recombinant enzyme); Plasmodium falciparum [Keough 1999]
- 0.012 mM for guanine (mutant enzyme); Leishmania donovani [Shih 1998]
- 0.012 mM for guanine (pH 7.5, 37°C, recombinant wild-type enzyme); Trypanosoma cruzi [Butterworth 2004, Wenck 2004]
- 0.012 mM for guanine (wild-type enzyme); Trypanosoma cruzi [Lee 2001]
- 0.0125 mM for hypoxanthine (pH 7.4, 25°C); Escherichia coli [Eng 2016]
- 0.013 mM for hypoxanthine (recombinant enzyme, pH 8.0, 70°C); Thermus thermophilus [Fateev 2018]
- 0.0141 mM for 5-phospho-alpha-D-ribose 1-diphosphate (with hypoxanthine as cosubstrate, at pH 7.5 and 25°C); Mycobacterium tuberculosis [Patta 2015]
- 0.0147 mM for IMP (mutant E196Q); Homo sapiens [Canyuk 2008]
- 0.015 mM for 5-phospho-alpha-D-ribose 1-diphosphate; Artemia sp. [Montero 1991]
- 0.015 mM for hypoxanthine (pH 9.0, 37°C); Methanococcus voltae [Bowen 1996]
- 0.016 mM for diphosphate (pH 7.5, 37°C, recombinant wild-type enzyme, with IMP); Trypanosoma cruzi [Wenck 2004]
- 0.016 mM for guanine (wild-type enzyme); Giardia intestinalis [Page 1999]
- 0.016 mM for IMP (pH 7.5, 37°C, recombinant wild-type enzyme); Trypanosoma cruzi [Wenck 2004]
- 0.0175 mM for diphosphate (wild-type enzyme); Homo sapiens [Canyuk 2008]
- 0.018 mM for guanine; Saccharomyces cerevisiae [Schmidt 1979]
- 0.0191 mM for 5-phospho-alpha-D-ribose 1-diphosphate (wild-type enzyme); Homo sapiens [Canyuk 2008]
- 0.0192 mM for hypoxanthine (pH 7.5, 37°C, recombinant mutant L67M); Trypanosoma cruzi [Butterworth 2004]
- 0.022 mM for diphosphate (pH 7.5, 37°C, recombinant wild-type enzyme, with GMP); Trypanosoma cruzi [Wenck 2004]
- 0.022 mM for guanine (pH 7.5, 37°C, recombinant mutant G69S); Trypanosoma cruzi [Butterworth 2004]
- 0.0225 mM for GMP (wild-type enzyme, reverse reaction); Giardia intestinalis [Page 1999]
- 0.023 mM for hypoxanthine; Saccharomyces cerevisiae [Schmidt 1979]
- 0.023 mM for hypoxanthine (natural mutant I137T); Homo sapiens [Zoref-Shani 2003]
- 0.025 mM for 5-phospho-alpha-D-ribose 1-diphosphate (pH 7.4, 37°C, recombinant IMP-activated wild-type enzyme); Plasmodium falciparum [Roy 2016]
- 0.025 mM for diphosphate (recombinant enzyme, with inosine monophosphate); Homo sapiens [Xu 1997]
- 0.025 mM for guanine (pH 7.4, 25°C, recombinant enzyme, with 5-phospho-alpha-D-ribose 1-diphosphate); Mycobacterium tuberculosis [Biazus 2009]
- 0.026 mM for 5-phospho-alpha-D-ribose 1-diphosphate (wild-type enzyme); Giardia intestinalis [Page 1999]
- 0.026 mM for hypoxanthine (at pH 7.5 and 25°C); Mycobacterium tuberculosis [Patta 2015]
- 0.027 mM for 5-phospho-alpha-D-ribose 1-diphosphate (pH 7.4, 22°C, recombinant mutant F36L, with hypoxanthine); Homo sapiens [Raman 2004]
- 0.027 mM for IMP (pH 7.5, 37°C, recombinant wild-type enzyme and mutant L67M); Trypanosoma cruzi [Butterworth 2004]
- 0.027 mM for inosine monophosphate (wild-type enzyme); Trypanosoma cruzi [Lee 2001]
- 0.028 mM for guanine; Schizosaccharomyces pombe [Nagy 1977]
- 0.028 mM for guanine (recombinant enzyme, pH 8.0, 70°C); Thermus thermophilus [Fateev 2018]
- 0.0282 mM for 5-phospho-alpha-D-ribose 1-diphosphate (+/-0.0015 mM, 60°C); Pyrococcus horikoshii [de Souza Dantas 2008]
- 0.029 mM for 5-phospho-alpha-D-ribose 1-diphosphate (pH 7.4, 22°C, recombinant mutant F36K, with guanine); Homo sapiens [Raman 2004]
- 0.029 mM for GMP (pH 7.5, 37°C, recombinant wild-type enzyme); Trypanosoma cruzi [Wenck 2004]
- 0.029 mM for guanine (pH 7.5, 37°C, recombinant isozyme HGPRT-1); Schistosoma mansoni [Romanello 2019]
- 0.03 mM for 5-phospho-alpha-D-ribose 1-diphosphate (pH 7.4, 22°C, recombinant wild-type enzyme, with hypoxanthine); Plasmodium falciparum [Raman 2004]
- 0.031 mM for 5-phospho-alpha-D-ribose 1-diphosphate (pH 7.5, 37°C, recombinant wild-type enzyme, with hypoxanthine); Trypanosoma cruzi [Wenck 2004]
- 0.032 mM for 5-phospho-alpha-D-ribose 1-diphosphate (pH 7.5, 37°C, recombinant wild-type enzyme); Trypanosoma cruzi [Butterworth 2004]
- 0.032 mM for 5-phospho-alpha-D-ribose 1-diphosphate (pH 7.5, 37°C, recombinant wild-type enzyme, with guanine); Trypanosoma cruzi [Wenck 2004]
- 0.032 mM for 5-phospho-alpha-D-ribose 1-diphosphate (wild-type enzyme); Trypanosoma cruzi [Lee 2001]
- 0.033 mM for 5-phospho-alpha-D-ribose 1-diphosphate; Escherichia coli [Miller 1972]
- 0.0339 mM for hypoxanthine (pH 7.5, 37°C, recombinant mutant G69S); Trypanosoma cruzi [Butterworth 2004]
- 0.0346 mM for adenine (mutant K134S); Tritrichomonas suis [Munagala 1998b]
- 0.035 mM for 5-phospho-alpha-D-ribose 1-diphosphate (pH 7.4, 22°C, recombinant wild-type enzyme, with hypoxanthine); Homo sapiens [Raman 2004]
- 0.035 mM for 5-phospho-alpha-D-ribose 1-diphosphate (recombinant enzyme, with hypoxanthine); Homo sapiens [Xu 1997]
- 0.035 mM for diphosphate (pH 7.5, 37°C, recombinant wild-type enzyme); Trypanosoma cruzi [Butterworth 2004]
- 0.035 mM for diphosphate (wild-type enzyme); Trypanosoma cruzi [Lee 2001]
- 0.036 mM for xanthine (activated enzyme, in 10 mM potassium phosphate, at pH 7.4 and 23°C); Plasmodium falciparum [Roy 2015b]
- 0.0369 mM for 5-phospho-alpha-D-ribose 1-diphosphate (+/-0.0024 mM, 70°C); Pyrococcus horikoshii [de Souza Dantas 2008]
- 0.037 mM for guanine; Escherichia coli [Miller 1972]
- 0.038 mM for hypoxanthine (mutant K134S); Tritrichomonas suis [Munagala 1998b]
- 0.041 mM for 5-phospho-alpha-D-ribose 1-diphosphate (pH 7.4, 22°C, recombinant mutant F36L, with guanine); Homo sapiens [Raman 2004]
- 0.0412 mM for 5-phospho-alpha-D-ribose 1-diphosphate (+/-0.0016 mM, 50°C); Pyrococcus horikoshii [de Souza Dantas 2008]
- 0.0428 mM for 5-phospho-alpha-D-ribose 1-diphosphate (+/-0.0009 mM, 40°C); Pyrococcus horikoshii [de Souza Dantas 2008]
- 0.045 mM for xanthine (unactivated enzyme, in 10 mM potassium phosphate, at pH 7.4 and 23°C); Plasmodium falciparum [Roy 2015b]
- 0.047 mM for hypoxanthine (pH 7.5, 37°C, recombinant isozyme HGPRT-1); Schistosoma mansoni [Romanello 2019]
- 0.05 mM for 5-phospho-alpha-D-ribose 1-diphosphate; Saccharomyces cerevisiae [Schmidt 1979]
- 0.05 mM for 5-phospho-alpha-D-ribose 1-diphosphate (pH 7.4, 22°C, recombinant mutant F36G, with guanine); Homo sapiens [Raman 2004]
- 0.05 mM for hypoxanthine (pH 7.4, 25°C, recombinant enzyme, with 5-phospho-alpha-D-ribose 1-diphosphate); Mycobacterium tuberculosis [Biazus 2009]
- 0.053 mM for 5-phospho-alpha-D-ribose 1-diphosphate (IMP-activated enzyme, at pH 7.4 and 23°C); Plasmodium falciparum [Roy 2015a]
- 0.06 mM for 5-phospho-alpha-D-ribose 1-diphosphate (with guanine as cosubstrate, wild type enzyme, at pH 7.5 and 25°C); Legionella pneumophila [Zhang 2016]
- 0.06 mM for hypoxanthine (recombinant enzyme, with 5-phosphoribosyl 1-diphosphate); Plasmodium falciparum [Keough 1999]
- 0.063 mM for 5-phospho-alpha-D-ribose 1-diphosphate; Streptomyces cyanogenus [Ohe 1980]
- 0.065 mM for 5-phospho-alpha-D-ribose 1-diphosphate (recombinant enzyme, with guanine); Homo sapiens [Xu 1997]
- 0.0726 mM for IMP (mutant E196D); Homo sapiens [Canyuk 2008]
- 0.076 mM for 5-phospho-alpha-D-ribose 1-diphosphate (pH 7.4, 22°C, recombinant wild-type enzyme, with guanine); Homo sapiens [Raman 2004]
- 0.078 mM for xanthine (unactivated enzyme, at pH 7.4 and 23°C); Plasmodium falciparum [Roy 2015a]
- 0.078 mM for xanthine (unactivated enzyme, in 100 mM Tris-HCl, at pH 7.4 and 23°C); Plasmodium falciparum [Roy 2015b]
- 0.079 mM for 5-phospho-alpha-D-ribose 1-diphosphate (pH 7.4, 22°C, recombinant wild-type enzyme, with xanthine); Plasmodium falciparum [Raman 2004]
- 0.08 mM for IMP (pH 7.5, 37°C, recombinant mutant G69S); Trypanosoma cruzi [Butterworth 2004]
- 0.083 mM for 5-phospho-alpha-D-ribose 1-diphosphate (pH 7.5, 37°C, recombinant mutant G69S); Trypanosoma cruzi [Butterworth 2004]
- 0.09 mM for inosine monophosphate (wild-type enzyme); Leishmania donovani [Jardim 1997]
- 0.094 mM for 5-phospho-alpha-D-ribose 1-diphosphate (activated enzyme, with xanthine as cosubstrate, in 10 mM potassium phosphate, at pH 7.4 and 23°C); Plasmodium falciparum [Roy 2015b]
- 0.094 mM for 5-phospho-alpha-D-ribose 1-diphosphate (pH 7.4, 37°C, recombinant IMP-activated mutant W181Y); Plasmodium falciparum [Roy 2016]
- 0.095 mM for xanthine (+/-0.0084 mM, 70°C); Pyrococcus horikoshii [de Souza Dantas 2008]
- 0.1 mM for 5-phospho-alpha-D-ribose 1-diphosphate; Schizosaccharomyces pombe [Nagy 1977]
- 0.101 mM for xanthine (IMP-activated enzyme, at pH 7.4 and 23°C); Plasmodium falciparum [Roy 2015a]
- 0.1012 mM for xanthine (+/-0.0101 mM, 50°C); Pyrococcus horikoshii [de Souza Dantas 2008]
- 0.102 mM for 5-phospho-alpha-D-ribose 1-diphosphate (pH 7.4, 22°C, recombinant mutant L44F, with hypoxanthine); Plasmodium falciparum [Raman 2004]
- 0.103 mM for 5-phospho-alpha-D-ribose 1-diphosphate (recombinant wild-type enzyme, pH 7.4, 25°C); Trypanosoma brucei brucei [Teran 2016]
- 0.103 mM for diphosphate (wild-type enzyme); Leishmania donovani [Jardim 1997]
- 0.104 mM for 5-phospho-alpha-D-ribose 1-diphosphate (with guanine as cosubstrate, mutant enzyme R76S, at pH 7.5 and 25°C); Legionella pneumophila [Zhang 2016]
- 0.112 mM for 5-phospho-alpha-D-ribose 1-diphosphate (pH 7.4, 50°C, with guanine); Caldanaerobacter subterraneus subsp. tengcongensis [Chen 2003]
- 0.116 mM for 5-phospho-alpha-D-ribose 1-diphosphate (pH 7.4, 22°C, recombinant mutant L44F, with guanine); Plasmodium falciparum [Raman 2004]
- 0.116 mM for 5-phospho-alpha-D-ribose 1-diphosphate (pH 7.4, 37°C, with guanine); Caldanaerobacter subterraneus subsp. tengcongensis [Chen 2003]
- 0.119 mM for 5-phospho-alpha-D-ribose 1-diphosphate (pH 7.4, 37°C, with hypoxanthine); Caldanaerobacter subterraneus subsp. tengcongensis [Chen 2003]
- 0.123 mM for 5-phospho-alpha-D-ribose 1-diphosphate (pH 7.4, 25°C, with hypoxanthine); Caldanaerobacter subterraneus subsp. tengcongensis [Chen 2003]
- 0.125 mM for 5-phospho-alpha-D-ribose 1-diphosphate (pH 7.4, 25°C, with guanine); Caldanaerobacter subterraneus subsp. tengcongensis [Chen 2003]
- 0.126 mM for hypoxanthine (recombinant enzyme, with 5-phosphoribosyl 1-diphosphate, pH 8.5); Homo sapiens [Keough 1999]
- 0.127 mM for 5-phosphoribosyl 1-diphosphate (recombinant enzyme, with guanine); Leishmania tarentolae [Monzani 2002]
- 0.132 mM for 5-phospho-alpha-D-ribose 1-diphosphate (pH 7.5, 37°C, recombinant mutant L67M); Trypanosoma cruzi [Butterworth 2004]
- 0.133 mM for 5-phospho-alpha-D-ribose 1-diphosphate (pH 7.4, 12 mM MgCl2); Caldanaerobacter subterraneus subsp. tengcongensis [Chen 2005]
- 0.134 mM for 5-phospho-alpha-D-ribose 1-diphosphate (wild-type enzyme); Leishmania donovani [Jardim 1997]
- 0.134 mM for guanine (recombinant enzyme, with 5-phosphoribosyl 1-diphosphate, pH 8.5); Homo sapiens [Keough 1999]
- 0.135 mM for allopurinol (recombinant enzyme); Homo sapiens [Keough 1999]
- 0.135 mM for diphosphate (pH 7.5, 37°C, recombinant mutant L67M); Trypanosoma cruzi [Butterworth 2004]
- 0.135 mM for guanine (with guanine as cosubstrate, mutant enzyme R76S, at pH 7.5 and 25°C); Legionella pneumophila [Zhang 2016]
- 0.138 mM for 5-phospho-alpha-D-ribose 1-diphosphate (pH 7.4, 50°C, with hypoxanthine); Caldanaerobacter subterraneus subsp. tengcongensis [Chen 2003]
- 0.138 mM for 5-phosphoribosyl 1-diphosphate (recombinant enzyme, with hypoxanthine); Leishmania tarentolae [Monzani 2002]
- 0.151 mM for 5-phospho-alpha-D-ribose 1-diphosphate (pH 7.4, 22°C, recombinant mutant L44F, with xanthine); Plasmodium falciparum [Raman 2004]
- 0.17 mM for xanthine (recombinant enzyme, with 5-phosphoribosyl 1-diphosphate, pH 8.5); Plasmodium falciparum [Keough 1999]
- 0.183 mM for 5-phospho-alpha-D-ribose 1-diphosphate (unactivated enzyme, with hypoxanthine as cosubstrate, in 10 mM potassium phosphate, at pH 7.4 and 23°C); Plasmodium falciparum [Roy 2015b]
- 0.185 mM for 5-phospho-alpha-D-ribose 1-diphosphate (mutant E196D); Homo sapiens [Canyuk 2008]
- 0.2 mM for 5-phospho-alpha-D-ribose 1-diphosphate (mutant E196Q); Homo sapiens [Canyuk 2008]
- 0.2 mM for guanine (pH 9.0, 37°C); Methanococcus voltae [Bowen 1996]
- 0.201 mM for 5-phospho-alpha-D-ribose 1-diphosphate (pH 7.4, 22°C, recombinant wild-type enzyme, with guanine); Plasmodium falciparum [Raman 2004]
- 0.214 mM for diphosphate (pH 7.5, 37°C, recombinant mutant G69S); Trypanosoma cruzi [Butterworth 2004]
- 0.22 mM for 5-phospho-alpha-D-ribose 1-diphosphate (recombinant enzyme, pH 8.0, 70°C); Thermus thermophilus [Fateev 2018]
- 0.233 mM for 5-phospho-alpha-D-ribose 1-diphosphate (pH 7.4, 37°C, recombinant IMP-activated mutant W181F); Plasmodium falciparum [Roy 2016]
- 0.251 mM for 5-phospho-alpha-D-ribose 1-diphosphate (pH 7.4, 37°C, recombinant IMP-activated mutant W181S); Plasmodium falciparum [Roy 2016]
- 0.256 mM for 5-phospho-alpha-D-ribose 1-diphosphate (activated enzyme, with hypoxanthine as cosubstrate, in 10 mM potassium phosphate, at pH 7.4 and 23°C); Plasmodium falciparum [Roy 2015b]
- 0.261 mM for xanthine (pH 7.4, 22°C, recombinant wild-type enzyme); Plasmodium falciparum [Raman 2004]
- 0.263 mM for 5-phospho-alpha-D-ribose 1-diphosphate (unactivated enzyme, with guanine as cosubstrate, in 10 mM potassium phosphate, at pH 7.4 and 23°C); Plasmodium falciparum [Roy 2015b]
- 0.275 mM for 5-phospho-alpha-D-ribose 1-diphosphate (activated enzyme, with guanine as cosubstrate, in 10 mM potassium phosphate, at pH 7.4 and 23°C); Plasmodium falciparum [Roy 2015b]
- 0.277 mM for 5-phospho-alpha-D-ribose 1-diphosphate (unactivated enzyme, with xanthine as cosubstrate, in 10 mM potassium phosphate, at pH 7.4 and 23°C); Plasmodium falciparum [Roy 2015b]
- 0.287 mM for xanthine (pH 7.4, 22°C, recombinant mutant F36L); Homo sapiens [Raman 2004]
- 0.294 mM for guanine (pH 7.4, 25°C); Escherichia coli [Eng 2016]
- 0.3 mM for xanthine (above, purified recombinant chimeric enzyme DS1); Homo sapiens, Plasmodium falciparum [Sujay Subbayya 2000]
- 0.324 mM for diphosphate (wild-type enzyme, reverse reaction); Giardia intestinalis [Page 1999]
- 0.327 mM for 5-phospho-alpha-D-ribose 1-diphosphate (pH 7.4, 12 mM MgCl2, in presence of 0.05 mM IMP); Caldanaerobacter subterraneus subsp. tengcongensis [Chen 2005]
- 0.332 mM for xanthine (pH 7.4, 28°C, recombinant chimeric mutant enzyme); Homo sapiens, Plasmodium falciparum [Gayathri 2008]
- 0.36 mM for 5-phospho-alpha-D-ribose 1-diphosphate (pH 7.4, 25°C, recombinant enzyme, with guanine); Mycobacterium tuberculosis [Biazus 2009]
- 0.36 mM for 8-Azahypoxanthine; Plasmodium lophurae [Schimandle 1987]
- 0.362 mM for guanine (recombinant enzyme, with 5-phosphoribosyl 1-diphosphate); Plasmodium falciparum [Keough 1999]
- 0.42 mM for xanthine (recombinant enzyme, pH 8.5); Plasmodium falciparum [Keough 1999]
- 0.5 mM for 5-phospho-alpha-D-ribose 1-diphosphate (natural mutant I137T); Homo sapiens [Zoref-Shani 2003]
- 0.5 mM for guanine; Bos taurus [Flaks 1963]
- 0.546 mM for 5-phospho-alpha-D-ribose 1-diphosphate (pH 7.4, 28°C, recombinant chimeric mutant enzyme with substrate hypoxanthine); Homo sapiens, Plasmodium falciparum [Gayathri 2008]
- 0.659 mM for 5-phospho-alpha-D-ribose 1-diphosphate (mutant E196R); Homo sapiens [Canyuk 2008]
- 0.853 mM for xanthine (pH 7.4, 22°C, recombinant mutant L44F); Plasmodium falciparum [Raman 2004]
- 0.968 mM for diphosphate (mutant E196D); Homo sapiens [Canyuk 2008]
- 0.972 mM for 5-phospho-alpha-D-ribose 1-diphosphate (unactivated enzyme, with hypoxanthine as cosubstrate, in 100 mM Tris-HCl, at pH 7.4 and 23°C); Plasmodium falciparum [Roy 2015b]
- 1.043 mM for IMP (mutant E196A); Homo sapiens [Canyuk 2008]
- 1.075 mM for 5-phospho-alpha-D-ribose 1-diphosphate (pH 7.4, 28°C, recombinant chimeric mutant enzyme, with substrate guanine); Homo sapiens, Plasmodium falciparum [Gayathri 2008]
- 1.08 mM for 5-phospho-alpha-D-ribose 1-diphosphate (unactivated enzyme, at pH 7.4 and 23°C); Plasmodium falciparum [Roy 2015a]
- 1.084 mM for 5-phospho-alpha-D-ribose 1-diphosphate (pH 7.4, 37°C, recombinant nonactivated wild-type enzyme); Plasmodium falciparum [Roy 2016]
- 1.084 mM for 5-phospho-alpha-D-ribose 1-diphosphate (unactivated enzyme, with xanthine as cosubstrate, in 100 mM Tris-HCl, at pH 7.4 and 23°C); Plasmodium falciparum [Roy 2015b]
- 1.156 mM for 5-phospho-alpha-D-ribose 1-diphosphate (mutant E196A); Homo sapiens [Canyuk 2008]
- 1.548 mM for 5-phospho-alpha-D-ribose 1-diphosphate (unactivated enzyme, with guanine as cosubstrate, in 100 mM Tris-HCl, at pH 7.4 and 23°C); Plasmodium falciparum [Roy 2015b]
- 2.039 mM for 5-phospho-alpha-D-ribose 1-diphosphate (pH 7.4, 25°C, recombinant enzyme, with hypoxanthine); Mycobacterium tuberculosis [Biazus 2009]
- 2.286 mM for 5-phospho-alpha-D-ribose 1-diphosphate (pH 7.4, 37°C, recombinant nonactivated mutant W181S); Plasmodium falciparum [Roy 2016]
- 2.783 mM for 5-phospho-alpha-D-ribose 1-diphosphate (pH 7.4, 37°C, recombinant nonactivated mutant W181Y); Plasmodium falciparum [Roy 2016]
- 3.668 mM for 5-phospho-alpha-D-ribose 1-diphosphate (pH 7.4, 37°C, recombinant nonactivated mutant W181F); Plasmodium falciparum [Roy 2016]
- 4.069 mM for 3-hydroxy-2-pyrazinecarboxamide (at pH 7.4 and 37°C); Homo sapiens [Naesens 2013]
- 6.426 mM for 6-fluoro-3-hydroxy-2-pyrazinecarboxamide (at pH 7.4 and 37°C); Homo sapiens [Naesens 2013]

References:
[Walter 1974] Walter, R.D.; Koenigk, E. Hypoxanthine-guanine phosphoribosyltransferase and adenine phosphoribosyltransferase from Plasmodium chabaudi, purification and properties (1974), Tropenmed. Parasitol., 25, 227-235.
[Nagy 1977] Nagy, M.; Ribet, A.M. Purification and comparative study of adenine and guanine phosphoribosyltransferases from Schizosaccharomyces pombe (1977), Eur. J. Biochem., 77, 77-85.
[Montero 1991] Montero, C.; Llorente, P. Artemia purine phosphoribosyltransferases. Purification and characterization (1991), Biochem. J., 275, 327-334.
[Flaks 1963] Flaks, J.G. Nucleotide synthesis from 5-phosphoribosylpyrophosphate (1963), Methods Enzymol., 6, 136-158.
[Schimandle 1987] Schimandle, C.M.; Mole, L.A.; Sherman, I.W. Purification of hypoxanthine-guanine phosphoribosyltransferase of Plasmodium lophurae (1987), Mol. Biochem. Parasitol., 23, 39-45.
[Olsen 1978] Olsen, A.S.; Milman, G. Hypoxanthine phosphoribosyltransferase from Chinese hamster brain and human erythrocytes (1978), Methods Enzymol., 51, 543-549.
[Veres 1985] Veres, G.; Monostori, E.; Rasko, I. Purification and characterisation of chicken brain hypoxanthine-guanine phosphoribosyltransferase (1985), FEBS Lett., 184, 299-303.
[Ohe 1980] Ohe, T.; Watanabe, Y. Purification and properties of hypoxanthine phosphoribosyltransferase from Streptomyces cyanogenus (1980), Agric. Biol. Chem., 44, 1999-2006.
[Schmidt 1979] Schmidt, R.; Wiegand, H.; Reichert, U. Purification and characterization of the hypoxanthine-guanine phosphoribosyltransferase from Saccharomyces cerevisiae (1979), Eur. J. Biochem., 93, 355-361.
[Olsen 1974] Olsen, A.S.; Milman, G. Chinese hamster hypoxanthine-guanine phosphoribosyltransferase. Purification, structural, and catalytic properties (1974), J. Biol. Chem., 249, 4030-4037.
[Miller 1972] Miller, R.L.; Ramsey, G.A.; Krenitsky, T.A.; Elion, G.B. Guanine phosphoribosyltransferase from Escherichia coli, specificity and properties (1972), Biochemistry, 11, 4723-4731.
[Nussbaum 1981] Nussbaum, R.L.; Caskey, C.T. Purification and characterization of hypoxanthine-guanine phosphoribosyltransferase from Saccharomyces cerevisiae (1981), Biochemistry, 20, 4584-4590.
[Yuan 1990] Yuan, L.; Craig, S.P.; McKerrow, J.H.; Wang, C.C. The hypoxanthine-guanine phosphoribosyltransferase of Schistosoma mansoni. Further characterization and gene expression in Escherichia coli (1990), J. Biol. Chem., 265, 13528-13532.
[Jardim 1997] Jardim, A.; Ullman, B. The conserved serine-tyrosine dipeptide in Leishmania donovani hypoxanthine-guanine phosphoribosyltransferase is essential for catalytic activity (1997), J. Biol. Chem., 272, 8967-8973.
[Xu 1997] Xu, Y.; Eads, J.; Sacchettini, J.C.; Grubmeyer, C. Kinetic mechanism of human hypoxanthine-guanine phosphoribosyltransferase: rapid phosphoribosyl transfer chemistry (1997), Biochemistry, 36, 3700-3712.
[Munagala 1998b] Munagala, N.R.; Wang, C.C. Altering the purine specificity of hypoxanthine-guanine-xanthine phosphoribosyltransferase from Tritrichomonas foetus by structure-based point mutations in the enzyme protein (1998), Biochemistry, 37, 16612-16619.
[Shih 1998] Shih, S.; Hwang, H.Y.; Carter, D.; Stenberg, P.; Ullman, B. Localization and targeting of the Leishmania donovani hypoxanthine-guanine phosphoribosyltransferase to the glycosome (1998), J. Biol. Chem., 273, 1534-1541.
[Keough 1999] Keough, D.T.; Ng, A.L.; Winzor, D.J.; Emmerson, B.T.; de Jersey, J. Purification and characterization of Plasmodium falciparum hypoxanthine-guanine-xanthine phosphoribosyltransferase and comparison with the human enzyme (1999), Mol. Biochem. Parasitol., 98, 29-41.
[Page 1999] Page, J.P.; Munagala, N.R.; Wang, C.C. Point mutations in the guanine phosphoribosyltransferase from Giardia lamblia modulate pyrophosphate binding and enzyme catalysis (1999), Eur. J. Biochem., 259, 565-571.
[Sujay Subbayya 2000] Sujay Subbayya, I.N.; Sukumaran, S.; Shivashankar, K.; Balaram, H. Unusual substrate specificity of a chimeric hypoxanthine-guanine phosphoribosyltransferase containing segments from the Plasmodium falciparum and human enzymes (2000), Biochem. Biophys. Res. Commun., 272, 596-602.
[Lee 2001] Lee, C.C.; Medrano, F.J.; Craig, S.P., 3rd; Eakin, A.E. Investigation of the functional role of active site loop II in a hypoxanthine phosphoribosyltransferase (2001), Biochim. Biophys. Acta, 1537, 63-70.
[Monzani 2002] Monzani, P.S.; Alfonzo, J.D.; Simpson, L.; Oliva, G.; Thiemann, O.H. Cloning, characterization and preliminary crystallographic analysis of Leishmania hypoxanthine-guanine phosphoribosyltransferase (2002), Biochim. Biophys. Acta, 1598, 3-9.
[Raman 2004] Raman, J.; Sumathy, K.; Anand, R.P.; Balaram, H. A non-active site mutation in human hypoxanthine guanine phosphoribosyltransferase expands substrate specificity (2004), Arch. Biochem. Biophys., 427, 116-122.
[Butterworth 2004] Butterworth, A.C.; Medrano, F.J.; Eakin, A.E.; Craig, S.P., 3rd Saturation mutagenesis, complement selection, and steady-state kinetic studies illuminate the roles of invariant residues in active site loop I of the hypoxanthine phosphoribosyltransferase from Trypanosoma cruzi (2004), Biochim. Biophys. Acta, 1699, 87-94.
[Wenck 2004] Wenck, M.A.; Medrano, F.J.; Eakin, A.E.; Craig, S.P. Steady-state kinetics of the hypoxanthine phosphoribosyltransferase from Trypanosoma cruzi (2004), Biochim. Biophys. Acta, 1700, 11-18.
[Chen 2005] Chen, Q.; Liang, Y.; Su, X.; Gu, X.; Zheng, X.; Luo, M. Alternative IMP binding in feedback inhibition of hypoxanthine-guanine phosphoribosyltransferase from Thermoanaerobacter tengcongensis (2005), J. Mol. Biol., 348, 1199-1210.
[Zoref-Shani 2003] Zoref-Shani, E.; Bromberg, Y.; Hirsch, J.; Feinstein, S.; Frishberg, Y.; Sperling, O. A novel point mutation (I137T) in the conserved 5-phosphoribosyl-1-pyrophosphate binding motif of hypoxanthine-guanine phosphoribosyltransferase (HPRTJerusalem) in a variant of Lesch-Nyhan syndrome (2003), Mol. Genet. Metab., 78, 158-161.
[Chen 2003] Chen, Q.; You, D.; Hu, M.; Gu, X.; Luo, M.; Lu, S. Cloning, purification, and characterization of thermostable hypoxanthine-guanine phosphoribosyltransferase from Thermoanaerobacter tengcongensis (2003), Protein Expr. Purif., 32, 239-245.
[de Souza Dantas 2008] de Souza Dantas, D.; Ramos Dos Santos, C.; Guimaraes Pereira, G.A.; Medrano, F.J. Biochemical and structural characterization of the hypoxanthine-guanine-xanthine phosphoribosyltransferase from Pyrococcus horikoshii (2008), Biochim. Biophys. Acta, 1784, 953-960.
[Canyuk 2008] Canyuk, B.; E-Wan, A.; Keawwijit, W.; Nualnoi, T.; Sirisatean, L.; Tansakul, P.; Tanthana, C. The role for glutamic acid at position 196 in human hypoxanthine phosphoribosyltransferase (HPRT) as investigated using site-directed mutagenesis (2008), Nucleosides Nucleotides Nucleic Acids, 27, 894-899.
[Biazus 2009] Biazus, G.; Schneider, C.Z.; Palma, M.S.; Basso, L.A.; Santos, D.S. Hypoxanthine-guanine phosphoribosyltransferase from Mycobacterium tuberculosis H37Rv: cloning, expression, and biochemical characterization (2009), Protein Expr. Purif., 66, 185-190.
[Gayathri 2008] Gayathri, P.; Sujay Subbayya, I.; Ashok, C.; Senthamizh Selvi, T.; Balaram, H.; Murthy, M. Crystal structure of a chimera of human and Plasmodium falciparum hypoxanthine guanine phosphoribosyltransferases provides insights into oligomerization (2008), Proteins, 73, 1010-1020.
[Kanagawa 2010] Kanagawa, M.; Baba, S.; Ebihara, A.; Shinkai, A.; Hirotsu, K.; Mega, R.; Kim, K.; Kuramitsu, S.; Sampei, G.; Kawai, G. Structures of hypoxanthine-guanine phosphoribosyltransferase (TTHA0220) from Thermus thermophilus HB8 (2010), Acta Crystallogr. Sect. F, 66, 893-898.
[Bowen 1996] Bowen, T.L.; Lin, W.C.; Whitman, W.B. Characterization of guanine and hypoxanthine phosphoribosyltransferases in Methanococcus voltae (1996), J. Bacteriol., 178, 2521-2526.
[Zhang 2016] Zhang, N.; Gong, X.; Lu, M.; Chen, X.; Qin, X.; Ge, H. Crystal structures of Apo and GMP bound hypoxanthine-guanine phosphoribosyltransferase from Legionella pneumophila and the implications in gouty arthritis (2016), J. Struct. Biol., 194, 311-316.
[Roy 2015a] Roy, S.; Nagappa, L.K.; Prahladarao, V.S.; Balaram, H. Kinetic mechanism of Plasmodium falciparum hypoxanthine-guanine-xanthine phosphoribosyltransferase (2015), Mol. Biochem. Parasitol., 204, 111-120.
[Roy 2015b] Roy, S.; Karmakar, T.; Prahlada Rao, V.S.; Nagappa, L.K.; Balasubramanian, S.; Balaram, H. Slow ligand-induced conformational switch increases the catalytic rate in Plasmodium falciparum hypoxanthine guanine xanthine phosphoribosyltransferase (2015), Mol. Biosyst., 11, 1410-1424.
[Naesens 2013] Naesens, L.; Guddat, L.W.; Keough, D.T.; van Kuilenburg, A.B.; Meijer, J.; Vande Voorde, J.; Balzarini, J. Role of human hypoxanthine guanine phosphoribosyltransferase in activation of the antiviral agent T-705 (favipiravir) (2013), Mol. Pharmacol., 84, 615-629.
[Patta 2015] Patta, P.; Martinelli, L.; Rotta, M.; Abbadi, B.; Santos, D.; Basso, L. Mode of action of recombinant hypoxanthine-guanine phosphoribosyltransferase from Mycobacterium tuberculosis (2015), RSC Adv., 5, 74671-74683.
[Fateev 2018] Fateev, I.V.; Sinitsina, E.V.; Bikanasova, A.U.; Kostromina, M.A.; Tuzova, E.S.; Esipova, L.V.; Muravyova, T.I.; Kayushin, A.L.; Konstantinova, I.D.; Esipov, R.S. Thermophilic phosphoribosyltransferases Thermus thermophilus HB27 in nucleotide synthesis (2018), Beilstein J. Org. Chem., 14, 3098-3105 .
[Eng 2016] Eng, W.; Hockova, D.; Spacek, P.; Baszczynski, O.; Janeba, Z.; Naesens, L.; Keough, D.; Guddat, L. Crystal structures of acyclic nucleoside phosphonates in complex with Escherichia coli hypoxanthine phosphoribosyltransferase (2016), ChemistrySelect, 1, 6267-6276 .
[Romanello 2019] Romanello, L.; Zeraik, A.E.; de Freitas Fernandes, A.; Torini, J.R.; Bird, L.E.; Nettleship, J.E.; Rada, H.; Reddivari, Y.; Owens, R.J.; Serrao, V.H.B.; DeMarco, R.; Brandao-Neto, J.; Pereira, H.D. In vitro and in vivo characterization of the multiple isoforms of Schistosoma mansoni hypoxanthine-guanine phosphoribosyltransferases (2019), Mol. Biochem. Parasitol., 229, 24-34 .
[Roy 2016] Roy, S.; Karmakar, T.; Nagappa, L.K.; Prahlada Rao, V.S.; Balasubramanian, S.; Balaram, H. Role of W181 in modulating kinetic properties of Plasmodium falciparum hypoxanthine guanine xanthine phosphoribosyltransferase (2016), Proteins, 84, 1658-1669 .
[Teran 2016] Teran, D.; Hockova, D.; Cesnek, M.; Zikova, A.; Naesens, L.; Keough, D.T.; Guddat, L.W. Crystal structures and inhibition of Trypanosoma brucei hypoxanthine-guanine phosphoribosyltransferase (2016), Sci. Rep., 6, 35894 .